TESC: pathway-derived functional interactions
Reactome functional interaction network. Organism: Homo sapiens.

TESC is acted on by [expression control] CEBPB, CTCF, EGR1, EP300, GATA1, GATA2, HDAC2, JUNB, MAX, MYC, NFYA, RAD21, REST, SPI1, TAL1, TBP, TRIM28, USF1, USF2, YY1.